EC 2.7.8.17: UDP-N-acetylglucosamine-lysosomal-enzyme N-acetylglucosaminephosphotransferase (BRENDA) (part 1 of 3)

Protein in Homo sapiens: studied in [Ben-Yoseph 1986, Hiller 1987, Zhao 1992, Reitman 1984, Steet 2005, Qian 2010b, Encarnacao 2011]; GNPTAB (Q3T906) [Kudo 2005, Kudo 2006a, Kudo 2006b, Franke 2013, Velho 2015, Qian 2015, van Meel 2014, Voltolini Velho 2019]; GNPTG (Q9UJJ9) (gamma subunit) [van Meel 2016a]; GNPTAB (Q3T906), GNPTG (Q9UJJ9) (alpha/beta-, and gamma-subunit encoding genes) [van Meel 2016b, Qian 2013, Blanz 2015]
Reaction and mechanism in Homo sapiens: UDP-N-acetyl-D-glucosamine + lysosomal-enzyme D-mannose = UMP + lysosomal-enzyme N-acetyl-D-glucosaminyl-phospho-D-mannose (the alpa/beta subunits of GlcNAc-1-phosphotransferase recognize and bind the conformation-dependent protein determinant of acid hydrolases as well as critical lysines. The subunits then mediate the catalytic function of the transferase. Interaction of the alpa/beta subunits with the protein determinant of acid hydrolases stimulates the catalytic function of the transferase. The gamma subunit enhances the rate of GlcNAc-P transfer to the oligosaccharides of acid hydrolase acceptors. The requirement for the gamma subunit to achieve optimal levels of phosphorylation varies greatly among the different acid hydrolases, and in some instances the gamma subunit is dispensable) [Qian 2010b]
Natural substrates and products in Homo sapiens: UDP-N-acetyl-D-glucosamine + lysosomal-enzyme D-mannose -> UMP + lysosomal-enzyme N-acetyl-D-glucosaminyl-phospho-D-mannose (initial enzyme in biosynthesis of mannose 6-phosphate) [Steet 2005]; enzyme catalyzes modification of lysosomal enzymes with mannose 6-phosphate. This modification is catalyzed by UDP-N-acetylglucosamine:lysosomal enzyme N-acetylglucosamine-1-phosphotransferase. The modified lysosomal enzymes are then targeted to the lysosome [Kudo 2005]; UDP-N-acetyl-D-glucosamine + lysosomal-enzyme D-mannose -> UMP + lysosomal-enzyme N-acetyl-D-glucosaminyl-phospho-D-mannose [Velho 2015, Qian 2015, van Meel 2014, Blanz 2015]; UDP-N-acetyl-D-glucosamine + lysosomal-enzyme D-mannose -> UMP + lysosomal-enzyme N-acetyl-D-glucosaminyl-phospho-D-mannose (product: localization of tagged protein products in the Golgi of wild-type and mutant enzymes expressing HeLa cells, overview) [van Meel 2016b]; UDP-N-acetyl-D-glucosamine + lysosomal-enzyme D-mannose -> UMP + lysosomal-enzyme N-acetyl-D-glucosaminyl-phospho-D-mannose (substrates are lysosomal acid hydrolases) [Qian 2013]; the lysosomal integral membrane protein type 2 (LIMP-2/SCARB2) is a mannose 6-phosphate-independent trafficking receptor for beta-glucocerebrosidase and no substrate of the enzyme, M6P-independent lysosomal sorting of LIMP-2, overview. beta-Glucocerebrosidase is also no substrate for the enzyme [Blanz 2015]; UDP-N-acetyl-D-glucosamine + lysosomal-cathepsin Z D-mannose -> UMP + lysosomal-cathepsin Z N-acetyl-D-glucosaminyl-phospho-D-mannose [Blanz 2015]
Substrates and products in Homo sapiens: the enzyme is specific for lysosomally destined acceptor glycoproteins [Hiller 1987]; UDP-N-acetyl-D-glucosamine + beta-hexosaminidase -> UMP + ? [Hiller 1987]; UDP-N-acetyl-D-glucosamine + cathepsin D -> UMP + ? [Hiller 1987]; UDP-N-acetyl-D-glucosamine + ovalbumin -> UMP + ? [Hiller 1987]; UDP-N-acetyl-D-glucosamine + uteroferrin -> UMP + ? [Hiller 1987]; UDP-N-acetyl-D-glucosamine + methyl-alpha-D-mannoside -> UMP + N-acetyl-D-glucosamine-phospho-(methyl-alpha-D-mannoside) [Zhao 1992, Kudo 2006a, Kudo 2006b]; UDP-N-acetyl-D-glucosamine + cathepsin D -> UMP + ? (substitution of two lysines (E203K/E267K) of the substrate cathepsin D stimulates mannose phosphorylation 116fold. Subtitution of additional residues in the beta loop particularly lysines, increase phosphorylation 4fold further) [Steet 2005]; UDP-N-acetyl-D-glucosamine + cathepsin D -> ? [Qian 2010b]; UDP-N-acetyl-D-glucosamine + DNase I -> ? [Qian 2010b]; UDP-N-acetyl-D-glucosamine + Man9GlcNAc1 oligosaccharide -> ? [Qian 2010b]; UDP-N-acetyl-D-glucosamine + methyl alpha-D-mannopyranoside -> UMP + methyl (6-O-alpha-N-acetyl-D-glucosaminylphospho)-alpha-D-mannopyranoside [Qian 2010b]; UDP-N-acetyl-D-glucosamine + NPC2 -> ? [Qian 2010b]; UDP-N-acetyl-D-glucosamine + pro-tripeptidyl peptidase -> ? [Qian 2010b]; UDP-N-acetyl-D-glucosamine + RNase B -> ? [Qian 2010b]; UDP-N-acetyl-D-glucosamine + soybean agglutinin -> ? [Qian 2010b]; UDP-N-acetyl-D-glucosamine + uteroferrin -> ? [Qian 2010b]; UDP-N-acetyl-D-glucosamine + alpha-methyl D-mannoside -> UMP + 6-(N-acetyl-D-glucosaminyl-phospho)-alpha-methyl D-mannoside [Velho 2015, van Meel 2014]; UDP-N-acetyl-D-glucosamine + lysosomal-enzyme D-mannose -> UMP + lysosomal-enzyme N-acetyl-D-glucosaminyl-phospho-D-mannose [van Meel 2016b]; UDP-N-acetyl-D-glucosamine + alpha-methyl-D-mannoside -> UMP + 6-(N-acetyl-D-glucosaminyl-phospho)-alpha-methyl D-mannoside [Qian 2013]; UDP-N-acetyl-D-glucosamine + lysosomal-enzyme D-mannose -> UMP + lysosomal-enzyme N-acetyl-D-glucosaminyl-phospho-D-mannose (the specificity of the reaction is determined by the ability of the alpha/beta subunits to recognize a conformation-dependent protein determinant present on the acid hydrolases, the DNA methyltransferase-associated protein (DMAP) interaction domain of the alpha subunit functions in this recognition process. Recombinant GST-DMAP domain pulls down several acid hydrolases, but not nonlysosomal glycoproteins) [Qian 2013]
Metals and ions in Homo sapiens: Mg2+ (divalent cation Mn2+ or Mg2+ is required) [Zhao 1992]; Mn2+ (divalent cation, Mn2+ or Mg2+ is required) [Zhao 1992]; Mg2+ [Reitman 1984]; Mn2+ [Reitman 1984]; Mn2+ (required) [Qian 2015]
Activators (+) in Homo sapiens: Tergitol NP-10 (required) [Zhao 1992]
Inhibitors (-) in Homo sapiens: phosphatidic acid [Zhao 1992]; phosphatidylglycerol [Zhao 1992]; phosphatidylserine [Zhao 1992]; UDP [Zhao 1992, Reitman 1984]; cathepsin D (deglycosylated cathepsin D inhibits the activity of both forms of GlcNAc-1-phosphotransferase toward cathepsin D) [Qian 2010b]
KM in Homo sapiens: 0.024 mM for UDP-GlcNAc [Zhao 1992]; 0.117 mM for methyl-alpha-D-mannoside [Zhao 1992]; 0.025 mM for uteroferrin (pH 7.4, 37°C, alpha2beta2 GlcNAc-1-phosphotransferase) [Qian 2010b]; 0.025 mM for cathepsin D (pH 7.4, 37°C, alpha2beta2 GlcNAc-1-phosphotransferase) [Qian 2010b]; 0.025 mM for cathepsin D (pH 7.4, 37°C, alpha2beta2gamma2 GlcNAc-1-phosphotransferase) [Qian 2010b]; 0.03 mM for DNase I (pH 7.4, 37°C, alpha2beta2gamma2 GlcNAc-1-phosphotransferase) [Qian 2010b]; 0.033 mM for uteroferrin (pH 7.4, 37°C, alpha2beta2gamma2 GlcNAc-1-phosphotransferase) [Qian 2010b]; 0.06 mM for DNase I (pH 7.4, 37°C, alpha2beta2 GlcNAc-1-phosphotransferase) [Qian 2010b]; 0.11 mM for pro-tripeptidyl peptidase (pH 7.4, 37°C, alpha2beta2 GlcNAc-1-phosphotransferase) [Qian 2010b]; 0.11 mM for pro-tripeptidyl peptidase (pH 7.4, 37°C, alpha2beta2gamma2 GlcNAc-1-phosphotransferase) [Qian 2010b]; 0.352 mM for NPC2 (pH 7.4, 37°C, alpha2beta2 GlcNAc-1-phosphotransferase) [Qian 2010b]; 0.367 mM for NPC2 (pH 7.4, 37°C, alpha2beta2gamma2 GlcNAc-1-phosphotransferase) [Qian 2010b]; 0.5 mM for RNase B (pH 7.4, 37°C, alpha2beta2 GlcNAc-1-phosphotransferase) [Qian 2010b]; 0.556 mM for RNase B (pH 7.4, 37°C, alpha2beta2gamma2 GlcNAc-1-phosphotransferase) [Qian 2010b]; 1 mM for soybean agglutinin (pH 7.4, 37°C, alpha2beta2 GlcNAc-1-phosphotransferase) [Qian 2010b]; 1 mM for soybean agglutinin (pH 7.4, 37°C, alpha2beta2gamma2 GlcNAc-1-phosphotransferase) [Qian 2010b]; 3.3 mM for Man9GlcNAc1 oligosaccharide (pH 7.4, 37°C, alpha2beta2 GlcNAc-1-phosphotransferase) [Qian 2010b]; 5.7 mM for Man9GlcNAc1 oligosaccharide (pH 7.4, 37°C, alpha2beta2gamma2 GlcNAc-1-phosphotransferase) [Qian 2010b]; 33 mM for methyl alpha-D-mannopyranoside (pH 7.4, 37°C, alpha2beta2 GlcNAc-1-phosphotransferase) [Qian 2010b]; 48 mM for methyl alpha-D-mannopyranoside (pH 7.4, 37°C, alpha2beta2gamma2 GlcNAc-1-phosphotransferase) [Qian 2010b]
kcat in Homo sapiens: 0.0041 s-1 for soybean agglutinin (pH 7.4, 37°C, alpha2beta2 GlcNAc-1-phosphotransferase) [Qian 2010b]; 0.0045 s-1 for DNase I (pH 7.4, 37°C, alpha2beta2gamma2 GlcNAc-1-phosphotransferase) [Qian 2010b]; 0.005 s-1 for DNase I (pH 7.4, 37°C, alpha2beta2 GlcNAc-1-phosphotransferase) [Qian 2010b]; 0.005 s-1 for soybean agglutinin (pH 7.4, 37°C, alpha2beta2gamma2 GlcNAc-1-phosphotransferase) [Qian 2010b]; 0.008 s-1 for pro-tripeptidyl peptidase (pH 7.4, 37°C, alpha2beta2 GlcNAc-1-phosphotransferase) [Qian 2010b]; 0.011 s-1 for uteroferrin (pH 7.4, 37°C, alpha2beta2 GlcNAc-1-phosphotransferase) [Qian 2010b]; 0.03 s-1 for cathepsin D (pH 7.4, 37°C, alpha2beta2 GlcNAc-1-phosphotransferase) [Qian 2010b]; 0.033 s-1 for uteroferrin (pH 7.4, 37°C, alpha2beta2gamma2 GlcNAc-1-phosphotransferase) [Qian 2010b]; 0.038 s-1 for pro-tripeptidyl peptidase (pH 7.4, 37°C, alpha2beta2gamma2 GlcNAc-1-phosphotransferase) [Qian 2010b]; 0.042 s-1 for RNase B (pH 7.4, 37°C, alpha2beta2 GlcNAc-1-phosphotransferase) [Qian 2010b]; 0.05 s-1 for RNase B (pH 7.4, 37°C, alpha2beta2gamma2 GlcNAc-1-phosphotransferase) [Qian 2010b]; 0.11 s-1 for cathepsin D (pH 7.4, 37°C, alpha2beta2gamma2 GlcNAc-1-phosphotransferase) [Qian 2010b]; 0.44 s-1 for NPC2 (pH 7.4, 37°C, alpha2beta2 GlcNAc-1-phosphotransferase) [Qian 2010b]; 0.5 s-1 for methyl alpha-D-mannopyranoside (pH 7.4, 37°C, alpha2beta2 GlcNAc-1-phosphotransferase) [Qian 2010b]; 0.62 s-1 for NPC2 (pH 7.4, 37°C, alpha2beta2gamma2 GlcNAc-1-phosphotransferase) [Qian 2010b]; 0.75 s-1 for Man9GlcNAc1 oligosaccharide (pH 7.4, 37°C, alpha2beta2 GlcNAc-1-phosphotransferase) [Qian 2010b]; 0.75 s-1 for methyl alpha-D-mannopyranoside (pH 7.4, 37°C, alpha2beta2gamma2 GlcNAc-1-phosphotransferase) [Qian 2010b]; 1.55 s-1 for Man9GlcNAc1 oligosaccharide (pH 7.4, 37°C, alpha2beta2gamma2 GlcNAc-1-phosphotransferase) [Qian 2010b]
kcat/KM in Homo sapiens: 0.005 mM-1 s-1 for soybean agglutinin (pH 7.4, 37°C, alpha2beta2 GlcNAc-1-phosphotransferase) [Qian 2010b]; 0.005 mM-1 s-1 for soybean agglutinin (pH 7.4, 37°C, alpha2beta2gamma2 GlcNAc-1-phosphotransferase) [Qian 2010b]; 0.0166 mM-1 s-1 for methyl alpha-D-mannopyranoside (pH 7.4, 37°C, alpha2beta2 GlcNAc-1-phosphotransferase) [Qian 2010b]; 0.0166 mM-1 s-1 for methyl alpha-D-mannopyranoside (pH 7.4, 37°C, alpha2beta2gamma2 GlcNAc-1-phosphotransferase) [Qian 2010b]; 0.075 mM-1 s-1 for pro-tripeptidyl peptidase (pH 7.4, 37°C, alpha2beta2 GlcNAc-1-phosphotransferase) [Qian 2010b]; 0.08 mM-1 s-1 for DNase I (pH 7.4, 37°C, alpha2beta2 GlcNAc-1-phosphotransferase) [Qian 2010b]; 0.09 mM-1 s-1 for RNase B (pH 7.4, 37°C, alpha2beta2 GlcNAc-1-phosphotransferase) [Qian 2010b]; 0.09 mM-1 s-1 for RNase B (pH 7.4, 37°C, alpha2beta2gamma2 GlcNAc-1-phosphotransferase) [Qian 2010b]; 0.15 mM-1 s-1 for DNase I (pH 7.4, 37°C, alpha2beta2gamma2 GlcNAc-1-phosphotransferase) [Qian 2010b]; 0.23 mM-1 s-1 for Man9GlcNAc1 oligosaccharide (pH 7.4, 37°C, alpha2beta2 GlcNAc-1-phosphotransferase) [Qian 2010b]; 0.266 mM-1 s-1 for Man9GlcNAc1 oligosaccharide (pH 7.4, 37°C, alpha2beta2gamma2 GlcNAc-1-phosphotransferase) [Qian 2010b]; 0.36 mM-1 s-1 for pro-tripeptidyl peptidase (pH 7.4, 37°C, alpha2beta2gamma2 GlcNAc-1-phosphotransferase) [Qian 2010b]; 0.45 mM-1 s-1 for uteroferrin (pH 7.4, 37°C, alpha2beta2 GlcNAc-1-phosphotransferase) [Qian 2010b]; 1 mM-1 s-1 for uteroferrin (pH 7.4, 37°C, alpha2beta2gamma2 GlcNAc-1-phosphotransferase) [Qian 2010b]; 1.2 mM-1 s-1 for cathepsin D (pH 7.4, 37°C, alpha2beta2 GlcNAc-1-phosphotransferase) [Qian 2010b]; 1.25 mM-1 s-1 for NPC2 (pH 7.4, 37°C, alpha2beta2 GlcNAc-1-phosphotransferase) [Qian 2010b]; 1.7 mM-1 s-1 for NPC2 (pH 7.4, 37°C, alpha2beta2gamma2 GlcNAc-1-phosphotransferase) [Qian 2010b]; 4.45 mM-1 s-1 for cathepsin D (pH 7.4, 37°C, alpha2beta2gamma2 GlcNAc-1-phosphotransferase) [Qian 2010b]
Specific activity in Homo sapiens: 6.82 µmol/min/mg (after purification) [Kudo 2006b]
Function in Homo sapiens: malfunction (30% of the acid hydrolases of gamma gene knockout mice brain are phosphorylated at levels equivalent to that in wild-type brain, although 25% are poorly phosphorylated compared to wild-type. The rest of the acid hydrolases of the gamma-deficient sample are phosphorylated at an intermediate level. This shows that some acid hydrolases are highly dependent on the presence of the gamma subunit to acquire the Man-6-P, although others are well phosphorylated by the alpha/beta subunits alone) [Qian 2010b]; malfunction (mucolipidosis II (MLII) and III alpha/beta are autosomal-recessive diseases of childhood caused by mutations in GNPTAB encoding the alpha/beta-subunit precursor protein of the GlcNAc-1-phosphotransferase complex. Biological significance of eight selected disease-causing GNPTAB mutations found in MLII and MLIII alpha/beta patients in Brazil, overview. The frameshift E757KfsX1 and the non-sense R587X mutations result in a severe clinical phenotype in homozygosity. In addition to the loss of combinatorial cytosolic targeting motifs, luminal missense mutations located in the stealth region 2 of the alpha-subunit impair the transport of the alpha/beta-subunit precursor to the Golgi apparatus) [Velho 2015]; physiological function (the enzyme modifies lysosomal hydrolases with mannose 6-phosphate targeting signals. The proteolytic cleavage of alpha/beta-subunit precursor protein is a prerequisite for the catalytic activity of the GlcNAc-1-phosphotransferase and therefore plays an important role in the biogenesis of lysosomes) [Velho 2015]; malfunction (the lysosomal storage disorder ML III gamma is caused by defects in the gamma subunit of UDP-GlcNAc:lysosomal enzyme N-acetylglucosamine-1-phosphotransferase. In patients with this disorder, most of the newly synthesized lysosomal enzymes are secreted rather than being sorted to lysosomes, resulting in increased levels of these enzymes in the plasma. Several missense mutations in GNPTG, the gene encoding the gamma subunit, are reported in mucolipidosis III gamma patients. gamma-Subunit deficient HeLa cells have greatly reduced levels of many lysosomal acid hydrolases compared with the parental HeLa cells and display a lysosomal storage phenotype) [van Meel 2016a]; physiological function (the enzyme tags lysosomal enzymes with the mannose 6-phosphate lysosomal targeting signal. The gamma-subunit is required for efficient phosphorylation of a subset of the lysosomal enzymes) [van Meel 2016a]
Function in Homo sapiens: malfunction (some mutations in the Stealth domain harboring the catalytic site greatly impaires the activity of the enzyme without affecting its Golgi localization and proteolytic processing. Missense mutations in conserved cysteine residues in the Notch repeat 1 domain do not affect the catalytic activity but impair mannose phosphorylation of certain lysosomal hydrolases) [Qian 2015]; identification of domains of the enzyme involved in catalytic function, overview [Qian 2015]; physiological function (the enzyme UDP-GlcNAc:lysosomal enzyme GlcNAc-1-phosphotransferase is involved in lysosomal enzyme recognition. UDP-GlcNAc:lysosomal enzyme GlcNAc-1-phosphotransferase tags newly synthesized lysosomal enzymes with mannose 6-phosphate recognition markers, which are required for their targeting to the endolysosomal system) [Qian 2015]; physiological function (the enzyme mediates the initial step in the addition of the mannose 6-phosphate targeting signal on newly synthesized lysosomal enzymes, which serves to direct the lysosomal enzymes to lysosomes. GlcNAc-1-phosphotransferase is able to distinguish the about 60 lysosomal enzymes from the numerous nonlysosomal glycoproteins with identical Asn-linked glycans, that lack a common structural motif. The two Notch repeat modules and the DNA methyltransferase-associated protein interaction domain of the alpha-subunit are key components of this recognition process. Different combinations of these domains are involved in binding to individual lysosomal enzymes. In the majority of instances the mannose 6-phosphate receptor homology domain of the gamma-subunit is required for optimal phosphorylation, the gamma-binding site is located on the alpha-subunit, the gamma-subunit binds to amino acids 535-694 of the alpha-subunit) [van Meel 2016b]; malfunction (recombinant GlcNAc-1-phosphotransferase containing a missense mutation in the DMAP interaction domain (Lys732Asn) identified in a patient with mucolipidosis II exhibits full activity toward the simple sugar alpha-methyl D-mannoside but impaired phosphorylation activity toward acid hydrolases, recombinant expression of the K732N mutant in a zebrafish model of mucolipidosis II fails to correct the phenotypic abnormalities) [Qian 2013]; physiological function (UDP-GlcNAc:lysosomal enzyme N-acetylglucosamine-1-phosphotransferase mediates the initial step in the formation of the mannose 6-phosphate recognition signal on lysosomal acid hydrolases. The DMAP interaction domain of the alpha subunit functions in the selective recognition of acid hydrolase substrates) [Qian 2013]
Function in Homo sapiens: malfunction (loss of function results in impaired lysosomal targeting of these acid hydrolases and decreased lysosomal degradation. Two mucolipidosis III patient missense mutations, Lys4Gln and Ser15Tyr, in the N-terminal cytoplasmic tail of the alpha-subunit of phosphotransferase impair retention of the catalytically active enzyme in the Golgi complex. This results in mistargeting of the mutant enzymes to lysosomes, where they are degraded, or to the cell surface and release into the medium. The mislocalization of the active enzymes is the basis for mucolipidosis III alphabeta in a subset of patients) [van Meel 2014]; physiological function (the Golgi-localized enzyme mediates the first step in the synthesis of the mannose 6-phosphate recognition marker on lysosomal acid hydrolases) [van Meel 2014]; the lysosomal integral membrane protein type 2 (LIMP-2/SCARB2) is a mannose 6-phosphate-independent trafficking receptor for beta-glucocerebrosidase and no substrate of the enzyme, M6P-independent lysosomal sorting of LIMP-2, overview [Blanz 2015]
Localisation in Homo sapiens: Golgi apparatus [Ben-Yoseph 1986, Reitman 1984, Kudo 2006b, van Meel 2016a, van Meel 2016b, Qian 2013, Blanz 2015]; endoplasmic reticulum [Kudo 2006b]; cis-Golgi network gamma subunit is localised in the cis-Golgi apparatus [Encarnacao 2011]; endoplasmic reticulum (PT alpha/beta-subunit precursor protein is exported into the Golgi apparatus whereas coexpressed separate alpha- and beta-subunits fail to reach the cis-Golgi compartment. Endoplasmic reticulum exit of the PT alpha/beta-subunit precursor protein is dependent on Sar-1 protein) [Franke 2013]; Golgi apparatus (uncleaved and cleaved forms of the PT alpha/beta-subunit precursor are localized in the Golgi apparatus) [Franke 2013]; Golgi apparatus (proteolytic S1P-mediated activation of the alpha/beta-subunit precursor of GlcNAc-1-phosphotransferase into mature subunits occurs in the cis-Golgi apparatus) [Velho 2015]; membrane (the alpha/beta-subunit precursor is a type III membrane protein of 1256 amino acids with two transmembrane domains. Its exit from the endoplasmic reticulum requires a combinatorial sorting motif located in the N- and C-terminal cytoplasmic tails. The luminal alpha-subunit exhibits a conserved modular structure) [Velho 2015]; subcellular localization study of wild-type and mutant enzymes, as well as isolated alpha- and beta-subunits, phenotypes, overview. Amino acid residues at positions I346, W357, S399 and I403 in the stealth domain 2 play an important role for the export of the alpha/beta-subunit precursor from the endoplasmic reticulum [Velho 2015]; lysosome [Qian 2015]; Golgi apparatus (single residues in the cytoplasmic tail of a Golgi-resident protein are important for localization to this compartment) [van Meel 2014]; the mature Golgi-localized phosphotransferase and a small portion of the alphabeta precursor reach the medial/trans cisternae, where they then undergo retrograde transport to maintain their concentration in the cis-Golgi [van Meel 2014]
Source tissue in Homo sapiens: fibroblast [Ben-Yoseph 1986, Reitman 1984, Kudo 2006a]; placenta [Ben-Yoseph 1986, Reitman 1984]; skin fibroblast [Ben-Yoseph 1986]; fibroblast (normal, no activity in I-cell fibroblasts) [Hiller 1987]; lymphoblast [Zhao 1992, Kudo 2006a]; brain [Reitman 1984]; kidney [Reitman 1984]; liver [Reitman 1984]; peripheral blood mononuclear cell [Reitman 1984]; spleen [Reitman 1984]; HeLa cell [Steet 2005]; LoVo cell [Steet 2005]; no activity in fibroblasts [Blanz 2015]
Post-translational modification in Homo sapiens: glycoprotein enzyme contains N-glycosylation sites at position 88 and 115. N-glycosylation is important for intracellular trafficking of the gamma subunit [Encarnacao 2011]; glycoprotein (an N-linked oligosaccharide, hydrolysis by peptide-N-glycosidase F (PNGase F)) [Velho 2015]; proteolytic modification (upon arrival in the Golgi apparatus, the newly synthesized alpha/beta subunit precursor is catalytically activated by site-1 protease (S1P). A stretch of amino acids in the N-terminus of the beta-subunit is essential for precise S1P-mediated cleavage and activity of theGlcNAc-1-phosphotransferase. The proteolytic cleavage of the alpha/beta-subunit precursor protein is a prerequisite for the catalytic activity of the GlcNAc-1-phosphotransferase and therefore plays an important role in the biogenesis of lysosomes. Proteolytic S1P-mediated activation of the alpha/beta-subunit precursor of GlcNAc-1-phosphotransferase into mature subunits occurs in the cis-Golgi apparatus) [Velho 2015]; glycoprotein (the gamma subunit of GlcNAc-1-phosphotransferase is a soluble glycoprotein) [van Meel 2016a]; proteolytic modification (proteolytic cleavage of the alpha/beta enzyme precursor) [Qian 2013]; glycoprotein (the wild-type inactive alphabeta precursor protein contains a very low amount of complex-type glycans, all of the N-linked glycans are of the high mannose-type, which is consistent with its endoplasmic reticulum localization. The mutant K4Q alphabeta phosphotransferase contains increased complex-type N-linked glycans) [van Meel 2014]; glycoprotein (an N-linked glycoprotein) [Blanz 2015]
Variants in Homo sapiens: C142S mutant expressed as dimer [Encarnacao 2011]; C157S mutant expressed as dimer [Encarnacao 2011]; C157S/C245S mutant can be detected as 36 kDa monomeric form but not as a dimer [Encarnacao 2011]; C169S mutant expressed as dimer [Encarnacao 2011]; C245S mutant can be detected as 36 kDa monomeric form but not as a dimer. Mutant is localised in the Golgi apparatus, indicating that dimerization is not essential for endoplasmic reticulum exit of the gamma-subunit. Monomeric C245S mutant does not assemble with endogenous GlcNAc-1-phosphotransferase 1 subunits [Encarnacao 2011]; C84S mutant expressed as dimer [Encarnacao 2011]; C84S/C157S mutant expressed as dimer [Encarnacao 2011]; C84S/C157S/C245S mutant can be detected as 36 kDa monomeric form but not as a dimer [Encarnacao 2011]; N115Q electrophoretic migration similar to wild-type at 34 kDa, mutant sensitive to PNGase F treatment [Encarnacao 2011]; N88Q electrophoretic migration similar to wild-type at 34 kDa, mutant sensitive to PNGase F treatment [Encarnacao 2011]; N88Q/N115Q electrophoretic migration at 31 kDa, double mutant insensitive to PNGase F treatment, non-glycosylated polypeptide. Non-glycosylated gamma-subunits do not colocalize with the Golgi apparatus marker GM130 [Encarnacao 2011]; K1236A/R1237A/K1238A (mutant containing a mutation of C-terminal endoplasmic reticulum export motif mainly co-localizes with the cis-Golgi marker protein but fails to co-distribute with the endoplasmic reticulum protein marker) [Franke 2013]; K1236M (proteolytic cleavage of mutant is not affected. Mutant is localised mainly in the Golgi apparatus) [Franke 2013]; K4Q (patient mutation K4Q impairs the endoplasmic reticulum export of the PT alpha/beta-subunit precursor protein. Mutant shows reduced levels of the PT beta-subunit. Mutant is localised in the Golgi apparatus and in the endoplasmic reticulum) [Franke 2013]; L5A/L6A (replacement of the N-terminal dileucine motif with alanine residues results in a significant reduction of the PT alpha/beta-subunit precursor protein cleavage. Densitometric evaluation of intensities of immunoreactive bands show that the formation of the beta-subunit is reduced by 46% compared with the wild-type construct. Mutant mainly co-localizes with the cis-Golgi marker protein but fails to co-distribute with the endoplasmic reticulum protein marker) [Franke 2013]; L5A/L6A/R1253A/I1254A/R1255A (double mutant containing a mutation of N-terminal and C-terminal endoplasmic reticulum export motif shows a strong inhibitory effect on cleavage of the PT alpha/beta-subunit precursor protein. Mutation leads to retention in the endoplasmic reticulum) [Franke 2013]
Variants in Homo sapiens: L5A/L6A/R1253L/I1254L/R1255X (the transfer of the dileucine motif to the C-terminal domain replacing the dibasic-based motif 1253RIR1255 in combination with the substitution of the N-terminal dileucine motif, blocks the endoplasmic exit and the subsequent proteolytic cleavage to mature PT beta-subunit) [Franke 2013]; L5R/L6R/R1253A/I1254A/R1255A (substitution of the N-terminal L-Leu/L-Leu motif by dibasic-based motifs RIR or RR in combination with alanine substitution of the C-terminal motif prevents the alpha/beta-subunit precursor protein from reaching the Golgi apparatus for cleavage) [Franke 2013]; R1242A/R1243A/R1244A (by mutation of the arginine motif in beta subunit it is shown that this signal is not a functional endoplasmic reticulum retention signal) [Franke 2013]; R1244A/R1245A/R1246A (mutant containing a mutation of C-terminal endoplasmic reticulum export motif mainly co-localizes with the cis-Golgi marker protein but fails to co-distribute with the endoplasmic reticulum protein marker) [Franke 2013]; R1253A/I1254A/R1255A (mutant containing a mutation of C-terminal endoplasmic reticulum export motif mainly co-localizes with the cis-Golgi marker protein but fails to co-distribute with the endoplasmic reticulum protein marker) [Franke 2013]; R925A (mutation results in an uncleavable PT alpha/beta-subunit precursor protein. Mutant co-localizes mainly with the cis-Golgi marker protein, no detection in endoplasmic reticulum) [Franke 2013]; C505Y (naturally occuring missense mutation identified in Brazilian mucolipidosis MLII/MLIII alpha/beta patients. The mutant shows 7% of wild-type activity) [Velho 2015]; G575R (naturally occuring missense mutation identified in Brazilian mucolipidosis MLII/MLIII alpha/beta patients. The mutant shows 3% of wild-type activity) [Velho 2015]; I403T (naturally occuring missense mutation identified in Brazilian mucolipidosis MLII/MLIII alpha/beta patients, lack of processing of the mutant alpha/beta-subunit precursor I403T) [Velho 2015]; the frameshift E757KfsX1 and the non-sense R587X mutations result in the retention of enzymatically inactive truncated precursor proteins in the endoplasmic reticulum due to loss of cytosolic endoplasmic reticulum exit motifs consistent with a severe clinical phenotype in homozygosity. Subcellular localization study of wild-type and mutant enzymes, as well as isolated alpha- and beta-subunits, overview [Velho 2015]; T1223del (naturally occurig heterozygous mutation identified in Brazilian mucolipidosis MLII/MLIII alpha/beta patients. The mutant T1223del is correctly transported and proteolytically cleaved into mature alpha- and beta-subunits exhibiting 85% of GlcNAc-1-phosphotransferase activity of the wild-type enzyme) [Velho 2015]
Variants in Homo sapiens: T644M (naturally occuring heterozygous mutation identified in Brazilian mucolipidosis MLII/MLIII alpha/beta patients. The mutant T644M is correctly transported and proteolytically cleaved into mature alpha- and beta-subunits exhibiting 50% of GlcNAc-1-phosphotransferase activity of the wild-type enzyme) [Velho 2015]; C142Y (naturally occuring mutation of the gamma-subunit that causes misfolding of the gamma-subunit, the misfolded protein is retained in the endoplasmic reticulum, where it forms aggregates, and fails to rescue the lysososmal targeting of lysosomal acid glycosidases) [van Meel 2016a]; G106S (naturally occuring mutation of the gamma-subunit that causes misfolding of the gamma-subunit, the misfolded protein is retained in the endoplasmic reticulum, where it forms aggregates, and fails to rescue the lysososmal targeting of lysosomal acid glycosidases) [van Meel 2016a]; G126S (naturally occuring mutation of the gamma-subunit that causes misfolding of the gamma-subunit, the misfolded protein is retained in the endoplasmic reticulum, where it forms aggregates, and fails to rescue the lysososmal targeting of lysosomal acid glycosidases) [van Meel 2016a]; T286M (naturally occuring mutation of the gamma-subunit that does not alter the gamma-subunit function, the mutant variant enters the Golgi like the wild-type enzyme) [van Meel 2016a]; A592T (site-directed mutagenesis, mutation involved in enzyme dysfunction, that has no effect on the mutant enzyme) [Qian 2015]; A955V (site-directed mutagenesis, mutation involved in enzyme dysfunction) [Qian 2015]; A955V/K928R (site-directed mutagenesis, mutation involved in enzyme dysfunction) [Qian 2015]; C442Y (site-directed mutagenesis, mutation involved in enzyme dysfunction, the Notch 1 mutant is efficiently delivered to the Golgi complex and the alphabeta precursor undergoes proteolytic cleavage) [Qian 2015]; C461G (site-directed mutagenesis, mutation involved in enzyme dysfunction, the Notch 1 mutant is efficiently delivered to the Golgi complex and the alphabeta precursor undergoes proteolytic cleavage) [Qian 2015]; C468S (site-directed mutagenesis, mutation involved in enzyme dysfunction, the Notch 1 mutant is efficiently delivered to the Golgi complex and the alphabeta precursor undergoes proteolytic cleavage) [Qian 2015]; C505Y (site-directed mutagenesis, mutation involved in enzyme dysfunction) [Qian 2015]; C523R (site-directed mutagenesis, mutation involved in enzyme dysfunction) [Qian 2015]

References:
[Ben-Yoseph 1986] Ben-Yoseph, Y.; Potier, M.; Pack, B.A.; Mitchell, D.A.; Melancon, S.B.; Nadler, H.L. Molecular size of N-acetylglucosaminylphosphotransferase and alpha-N-acetylglucosaminyl phosphodiesterase as determined in situ in Golgi membranes by radiation inactivation (1986), Biochem. J., 235, 883-886.
[Hiller 1987] Hiller, A.M.; Koro, L.A.; Marchase, R.B. Glucose-1-phosphotransferase and N-acetylglucosamine-1-phosphotransferase have distinct acceptor specificities (1987), J. Biol. Chem., 262, 4377-4381.
[Zhao 1992] Zhao, K.W.; Yeh, R.; Miller, A.L. Purification and characterization of human lymphoblast N-acetylglucosamine-1-phosphotransferase (1992), Glycobiology, 2, 119-125.
[Reitman 1984] Reitman, M.L.; Lang, L.; Kornfeld, S. UDP-N-acetylglucosamine: lysosomal enzyme N-acetylglucosamine-1-phosphotransferase (1984), Methods Enzymol., 107, 163-172.
[Steet 2005] Steet, R.; Lee, W.S.; Kornfeld, S. Identification of the minimal lysosomal enzyme recognition domain in cathepsin D (2005), J. Biol. Chem., 280, 33318-33323.
[Kudo 2005] Kudo, M.; Bao, M.; D'Souza, A.; Ying, F.; Pan, H.; Roe, B.A.; Canfield, W.M. The alpha- and beta-subunits of the human UDP-N-acetylglucosamine:lysosomal enzyme phosphotransferase are encoded by a single cDNA (2005), J. Biol. Chem., 280, 36141-36149.
[Kudo 2006a] Kudo, M.; Brem, M.S.; Canfield, W.M. Mucolipidosis II (I-cell disease) and mucolipidosis IIIA (classical pseudo-hurler polydystrophy) are caused by mutations in the GlcNAc-phosphotransferase alpha/beta-subunits precursor gene (2006), Am. J. Hum. Genet., 78, 451-463.
[Kudo 2006b] Kudo, M.; Canfield, W.M. Structural requirements for efficient processing and activation of recombinant human UDP-N-acetylglucosamine:lysosomal-enzyme-N-acetylglucosamine-1-phosphotransferase (2006), J. Biol. Chem., 281, 11761-11768.
[Qian 2010b] Qian, Y.; Lee, I.; Lee, W.; Qian, M.; Kudo, M.; Canfield, W.; Lobel, P.; Kornfeld, S. Functions of the alpha, beta, gamma subunits of UDP-GlcNAc:Lysosomal enzyme N-acetylglucosamine-1-phosphotransferase (2010), J. Biol. Chem., 285, 3360-3370.
[Encarnacao 2011] Encarnacao, M.; Kollmann, K.; Trusch, M.; Braulke, T.; Pohl, S. Post-translational modifications of the gamma-subunit affect intracellular trafficking and complex assembly of GlcNAc-1-phosphotransferase (2011), J. Biol. Chem., 286, 5311-5318.
[Franke 2013] Franke, M.; Braulke, T.; Storch, S. Transport of the GlcNAc-1-phosphotransferase alpha/beta-subunit precursor protein to the golgi apparatus requires a combinatorial sorting motif (2013), J. Biol. Chem., 288, 1238-1249.
[Velho 2015] Velho, R.V.; De Pace, R.; Kluender, S.; Sperb-Ludwig, F.; Lourenco, C.M.; Schwartz, I.V.; Braulke, T.; Pohl, S. Analyses of disease-related GNPTAB mutations define a novel GlcNAc-1-phosphotransferase interaction domain and an alternative site-1 protease cleavage site (2015), Hum. Mol. Genet., 24, 3497-3505.
[van Meel 2016a] van Meel, E.; Kornfeld, S. Mucolipidosis III GNPTG missense mutations cause misfolding of the gamma subunit of GlcNAc-1-phosphotransferase (2016), Hum. Mutat., 37, 623-626.
[Qian 2015] Qian, Y.; van Meel, E.; Flanagan-Steet, H.; Yox, A.; Steet, R.; Kornfeld, S. Analysis of mucolipidosis II/III GNPTAB missense mutations identifies domains of UDP-GlcNAc:lysosomal enzyme GlcNAc-1-phosphotransferase involved in catalytic function and lysosomal enzyme recognition (2015), J. Biol. Chem., 290, 3045-3056.
[van Meel 2016b] van Meel, E.; Lee, W.S.; Liu, L.; Qian, Y.; Doray, B.; Kornfeld, S. Multiple domains of GlcNAc-1-phosphotransferase mediate recognition of lysosomal enzymes (2016), J. Biol. Chem., 291, 8295-8307.
[Qian 2013] Qian, Y.; Flanagan-Steet, H.; van Meel, E.; Steet, R.; Kornfeld, S.A. The DMAP interaction domain of UDP-GlcNAc:lysosomal enzyme N-acetylglucosamine-1-phosphotransferase is a substrate recognition module (2013), Proc. Natl. Acad. Sci. USA, 110, 10246-10251.
[van Meel 2014] van Meel, E.; Qian, Y.; Kornfeld, S.A. Mislocalization of phosphotransferase as a cause of mucolipidosis III alphabeta (2014), Proc. Natl. Acad. Sci. USA, 111, 3532-3537.
[Blanz 2015] Blanz, J.; Zunke, F.; Markmann, S.; Damme, M.; Braulke, T.; Saftig, P.; Schwake, M. Mannose 6-phosphate-independent lysosomal sorting of LIMP-2 (2015), Traffic, 16, 1127-1136.
[Voltolini Velho 2019] Voltolini Velho, R.; Harms, F.L.; Danyukova, T.; Ludwig, N.F.; Friez, M.J.; Cathey, S.S.; Filocamo, M.; Tappino, B.; Günes, N.; Tüysüz, B.; Tylee, K.L.; Brammeier, K.L.; Heptinstall, L.; Oussoren, E.; van der Ploeg, A.T.; Petersen, C.; Alves, S.; Duran Saavedra, G.; Schwartz, I.V.; Muschol, N.; Kutsche, K.; Pohl, S. The lysosomal storage disorders mucolipidosis type II, type III alpha/beta, and type III gamma Update on GNPTAB and GNPTG mutations (2019), Hum. Mutat., 40, 842-864 .